MNXR143914: reaction in the MetaNetX namespace

Reaction: (E)-feruloyl-CoA + H(+) + quercetin 3-O-beta-D-glucoside = Quercetin 3-(6''-ferulylglucoside) + CoA
Mass and charge balanced.
Compounds:
- (E)-feruloyl-CoA (MNXM1369395; chebi:87305), C31H40N7O19P3S, charge -4, SMILES COC1=CC(/C=C/C(=O)SCCNC(=O)CCNC(=O)[C@H](O)C(C)(C)COP(=O)([O-])OP(=O)([O-])OC[C@H]2O[C@@H](N3C=NC4=C3N=CN=C4N)[C@H](O)[C@@H]2OP(=O)([O-])[O-])=CC=C1O
- H(+) (MNXM1; mnx:PROTON), H, charge 1, SMILES [H+]
- quercetin 3-O-beta-D-glucoside (MNXM731494; chebi:144437), C21H19O12, charge -1, SMILES O=C1C(O[C@@H]2O[C@H](CO)[C@@H](O)[C@H](O)[C@H]2O)=C(C2=CC(O)=C(O)C=C2)OC2=C1C(O)=CC([O-])=C2
- Quercetin 3-(6''-ferulylglucoside) (MNXM681012; chebi:192447), C31H28O15, charge 0, SMILES COC1=C(O)C=CC(/C=C/C(=O)OC[C@H]2O[C@@H](OC3=C(C4=CC(O)=C(O)C=C4)OC4=C(C3=O)C(O)=CC(O)=C4)[C@H](O)[C@@H](O)[C@@H]2O)=C1
- CoA (MNXM727276; chebi:57287), C21H32N7O16P3S, charge -4, SMILES CC(C)(COP(=O)([O-])OP(=O)([O-])OC[C@H]1O[C@@H](N2C=NC3=C2N=CN=C3N)[C@H](O)[C@@H]1OP(=O)([O-])[O-])[C@@H](O)C(=O)NCCC(=O)NCCS
EC numbers: 2.3.1

The same reaction in each source database:
- MetaCyc RXN-13986: quercetin-3-O-beta-D-glucoside + feruloyl-CoA + H+ => CPD-14979 + coenzyme A
- ModelSEED rxn44051: Feruloyl-CoA + glucosyl 3-quercetin = CoA + cpd34108
